MNXR198953: DsbA protein reoxidation reaction (anaerobic)

Reaction: Periplasmic protein disulfide isomerase I (reduced) (MNXM12618) [side 1] + MK-8 (MNXM1370053) [side 2] = Menaquinol 8 (MNXM1368769) [side 2] + Periplasmic protein disulfide isomerase I (oxidized) (MNXM97004) [side 1]
Not balanced or not checked. Transport between compartments.
Compounds:
- Periplasmic protein disulfide isomerase I (reduced) (MNXM12618; biggM:dsbard), H4*, charge 0, SMILES [H][*]([H])([H])[H]
- MK-8 (MNXM1370053; chebi:205208), C51H72O2, charge 0, SMILES CC(C)=CCCC(C)=CCCC(C)=CCCC(C)=CCCC(C)=CCCC(C)=CCCC(C)=CCCC(C)=CCC1=C(C)C(=O)C2=C(C=CC=C2)C1=O
- Menaquinol 8 (MNXM1368769; biggM:mql8), C51H74O2, charge 0, SMILES CC(C)=CCCC(C)=CCCC(C)=CCCC(C)=CCCC(C)=CCCC(C)=CCCC(C)=CCCC(C)=CCC1=C(O)C2=C(C=CC=C2)C(O)=C1C
- Periplasmic protein disulfide isomerase I (oxidized) (MNXM97004; biggM:dsbaox), H4*, charge 0, SMILES [H][*]([H])([H])[H]

The same reaction in each source database:
- BiGG DSBAO2 (DsbA protein reoxidation reaction (anaerobic)): Menaquinol 8 [cytosol] + Periplasmic protein disulfide isomerase I (oxidized) [periplasm] = Menaquinone 8 [cytosol] + Periplasmic protein disulfide isomerase I (reduced) [periplasm]
